PGC‐1A protects from myocardial ischaemia‐reperfusion injury by regulating mitonuclear communication
PGC‐1α protects from myocardial ischaemia‐reperfusion injury by regulating mitonuclear communication. Yan‐Qing Li, et al. J Cell Mol Med. 2022 Feb;26(3):593-600. PMC8817131, F3

Role of PGC‐1α in IRI. Proposed model for the PGC‐1α‐NRF‐1/NRF‐2 signalling pathway in IRI. Mitochondrial dysfunction caused by myocardial ischaemia‐reperfusion injury leads to cell death. We illustrate how the PGC‐1α‐NRF‐1/NRF‐2 signalling pathway may orchestrate protection from mitochondria damage

Candidate Homo sapiens genes, from OCR of the figure and alias matching: NRF1, NQO1, POLRMT
Candidate Mus musculus genes, from OCR of the figure and alias matching: Nrf1, Nq1, Polrmt
